# hipA regulon

Organism: Escherichia coli K-12 MG1655
Source: CoryneRegNet 7

Repressed targets (2):
Operon starting at b1508
  - hipA (b1507), serine/threonine-protein kinase toxin HipA: experimental (RegulonDB)
  - hipB (b1508), antitoxin/DNA-binding transcriptional repressor HipB: site TTATCCGCTTAAGGGGATAT and TTATCCTTTAGTGAGGATAA and TTATCCGCTCTACGGGATAA and ATATCCGCGATCGCGGATAA, experimental (RegulonDB)

Regulator gene: b1507, serine/threonine-protein kinase toxin HipA
